Target: KCTD1
Organism: Homo sapiens
Identifier: Q719H9
Protein name: BTB/POZ domain-containing protein KCTD1

Regulation collected from pathway and interaction resources:
AR (Androgen receptor) regulates transcription of KCTD1 [HTRIdb; PMID 20610535]
TP73 (Tumor protein p73) regulates transcription of KCTD1 [HTRIdb; PMID 21245298]
Binding partners, no direction known: EXOSC1 [HuRI, IntAct; PMID 25416956, 32296183]; KCTD1 [BioGRID, HINT, HuRI, IntAct; PMID 18358072, 26334369, 27152988, 25416956, 32296183]; LNX1 [HuRI, IntAct; PMID 25416956, 29892012, 32296183]; POLR1C [HuRI, IntAct; PMID 25416956, 32296183]; SDCBP [HuRI, IntAct; PMID 25416956, 32296183]; TFAP2A [BioGRID, Lit-BM-17; PMID 33000225, 19115315]

Intercellular roles and location: intracellular